Organism: Homo sapiens
Category: Metabolite Pathway / Metabolic

Summary:
Cyclothiazide is a drug that is not metabolized by the human body as determined by current research and biotransformer analysis. Cyclothiazide passes through the liver and is then excreted from the body mainly through the kidney.

Proteins:
Solute carrier organic anion transporter family member 1B1 (SLCO1B1, Q9Y6L6)

Compounds and other labels in the diagram:
Cyclothiazide; Liver

References:
PMID 29126136, PMID 10358072, PMID 10601278, PMID 10644574

Pathway: Cyclothiazide Drug Metabolism (SMP0130769, PW132437)